Relations of Homo sapiens Tetracosahexaenoic acid, n-3 in Recon X, through Pathway Commons
Pathway Commons derived these pairs by rule from the database's reactions. Any PMIDs belong to those reactions, and may not test the pair.

Tetracosahexaenoic acid, n-3 is produced from (6Z,9Z,12Z,15Z,18Z,21Z)-tetracosahexaenoyl-CoA [PMID 15292367]; adenosine 5'-monophosphate [PMID 15292367].
Tetracosahexaenoic acid, n-3 is used to produce (6Z,9Z,12Z,15Z,18Z,21Z)-tetracosahexaenoyl-CoA [PMID 15292367]; adenosine 5'-monophosphate [PMID 15292367].
Tetracosahexaenoic acid, n-3 reacts with coenzyme A(4-) [PMID 15292367].